Examples of the modules identified in the ESP EMAP dataset
Modular analysis of the probabilistic genetic interaction network. Lin Hou, et al. Bioinformatics. 2011 Mar 15;27(6):853-859. PMC3051332, Fig. 2

Examples of the modules identified in the ESP EMAP dataset. (A) The module is enriched in the N-Glycan biosynthesis pathway in KEGG; (B) the module is enriched in the cellular lipid metabolic process in GO; (C) the module possibly carries cross talk between pathways. The figure was produced using Cytoscape ().

Candidate Homo sapiens genes, from OCR of the figure and alias matching: ALG12, ERN1, GAST, EBP
